A lipid-related gene of Macaca mulatta (LIPID MAPS Proteome Database).

Name of this entry: SREBF2, sterol regulatory element binding transcription factor 2 (Macaca mulatta).